Schematic representation of the STAT3 signaling pathway
STAT3 Pathway in Gastric Cancer: Signaling, Therapeutic Targeting and Future Prospects. Milad Ashrafizadeh, et al. Biology (Basel). 2020 Jun;9(6):126. PMC7345582, F1

The schematic representation of the STAT3 signaling pathway.

Automatic matches of the figure's words to Homo sapiens gene names (unchecked): JAK1, JAK2, JAK3, TYK2, STAT1, STAT5A, STAT6, STAT2, STAT3, STAT4, STAT5B, CISH
